MNXR158895: HMR 9622

Reaction: urate (MNXM1105965) [side 1] + (S)-lactate (MNXM1371363) [side 2] = urate (MNXM1105965) [side 2] + (S)-lactate (MNXM1371363) [side 1]
Mass and charge balanced. Transport between compartments.

The same reaction in each source database:
- BiGG HMR_9622 (HMR 9622): Urate C5H4N4O3 [cytosol] + L-Lactate [extracellular] = L-Lactate [cytosol] + Urate C5H4N4O3 [extracellular]
- Rhea 72003: urate(out) + (S)-lactate(in) = urate(in) + (S)-lactate(out)
- VMH HMR_9622: Urate [extracellular] + L-lactate [cytosol] => Urate [cytosol] + L-lactate [extracellular]
